A biochemical reaction

## Equation
7-O-Methylluteone + NADPH + H+ + Oxygen <=> Dihydrofurano derivative + NADP+ + H2O

## Compounds
- H2O (C00001, H2O)
- NADPH (C00005, C21H30N7O17P3)
- NADP+ (C00006, C21H29N7O17P3)
- Oxygen (C00007, O2)
- H+ (C00080, H)
- 7-O-Methylluteone (C07290, C21H20O6)
- Dihydrofurano derivative (C07291)

## Substrate-product pairs
- NADPH / NADP+ (RC00001)

Name of this reaction: 7-O-methylluteone:O2 oxidoreductase
KEGG reaction R05741

## Enzymes
- monoprenyl isoflavone epoxidase (EC 1.14.99.34)
